Complex: SMAD2-SMAD4-FAST1-TGIF complex, TGF(beta) induced
Species: Homo sapiens
Database: CORUM
Description: This complex is only present in TGF(beta)-treated cells. The orthologous human proteins are used.
Functions: DNA binding; nucleus; transforming growth factor beta receptor signaling pathway; negative regulation of DNA-templated transcription; response to transforming growth factor beta
Cell line: COS-1 cells, TGF(beta) stimulated
Purification: anti tag coimmunoprecipitation
Reference: PMID 9389648

Subunits (4):
- SMAD4 (SMAD family member 4): Mothers against decapentaplegic homolog 4
- SMAD2 (SMAD family member 2): Mothers against decapentaplegic homolog 2
- TGIF1 (TGFB induced factor homeobox 1): Homeobox protein TGIF1
- FOXH1 (forkhead box H1): Forkhead box protein H1
